Thiourea
KEGG compound C14415

## Properties
  Formula: CH4N2S
  Exact mass: 76.0095
  Mol weight: 76.12

## Cross-references
  CAS: 62-56-6
  PubChem: 17395415
  ChEBI: 36946
  PDB-CCD: TOU[PDBj]
  J-GLOBAL: J2.351E
